(2E,4Z)-hexadecadienoyl-CoA + NADPH + H(+) = (3E)-hexadecenoyl-CoA + NADP(+)
Rhea reaction RHEA:83227

Left side:
- (2E,4Z)-hexadecadienoyl-CoA [(2E,4Z)-hexadecadi-2,4-enoyl-CoA(4−)]: CHEBI:232776; formula C37H58N7O17P3S, charge -4; SMILES CCCCCCCCCCC/C=C\C=C\C(=O)SCCNC(=O)CCNC(=O)[C@H](O)C(C)(C)COP(=O)([O-])OP(=O)([O-])OC[C@H]1O[C@@H](n2cnc3c(N)ncnc32)[C@H](O)[C@@H]1OP(=O)([O-])[O-]
- NADPH [NADPH(4−)]: CHEBI:57783; formula C21H26N7O17P3, charge -4; SMILES NC(=O)C1=CN([C@@H]2O[C@H](COP(=O)([O-])OP(=O)([O-])OC[C@H]3O[C@@H](n4cnc5c(N)ncnc54)[C@H](OP(=O)([O-])[O-])[C@@H]3O)[C@@H](O)[C@H]2O)C=CC1
- H(+) [hydron]: CHEBI:15378; formula H, charge 1; SMILES [H+]
Right side:
- (3E)-hexadecenoyl-CoA [(3E)-hexadec-3-enoyl-CoA(4−)]: CHEBI:232777; formula C37H60N7O17P3S, charge -4; SMILES CCCCCCCCCCCC/C=C/CC(=O)SCCNC(=O)CCNC(=O)[C@H](O)C(C)(C)COP(=O)([O-])OP(=O)([O-])OC[C@H]1O[C@@H](n2cnc3c(N)ncnc32)[C@H](O)[C@@H]1OP(=O)([O-])[O-]
- NADP(+) [NADP(3−)]: CHEBI:58349; formula C21H25N7O17P3, charge -3; SMILES NC(=O)c1ccc[n+]([C@@H]2O[C@H](COP(=O)([O-])OP(=O)([O-])OC[C@H]3O[C@@H](n4cnc5c(N)ncnc54)[C@H](OP(=O)([O-])[O-])[C@@H]3O)[C@@H](O)[C@H]2O)c1
Reaction SMILES (left to right): CCCCCCCCCCC/C=C\C=C\C(=O)SCCNC(=O)CCNC(=O)[C@H](O)C(C)(C)COP(=O)([O-])OP(=O)([O-])OC[C@H]1O[C@@H](N2C=NC3=C2N=CN=C3N)[C@H](O)[C@@H]1OP(=O)([O-])[O-].NC(=O)C1=CN([C@@H]2O[C@H](COP(=O)([O-])OP(=O)([O-])OC[C@H]3O[C@@H](N4C=NC5=C4N=CN=C5N)[C@H](OP(=O)([O-])[O-])[C@@H]3O)[C@@H](O)[C@H]2O)C=CC1.[H+]>>CCCCCCCCCCCC/C=C/CC(=O)SCCNC(=O)CCNC(=O)[C@H](O)C(C)(C)COP(=O)([O-])OP(=O)([O-])OC[C@H]1O[C@@H](N2C=NC3=C2N=CN=C3N)[C@H](O)[C@@H]1OP(=O)([O-])[O-].NC(=O)C1=CC=C[N+]([C@@H]2O[C@H](COP(=O)([O-])OP(=O)([O-])OC[C@H]3O[C@@H](N4C=NC5=C4N=CN=C5N)[C@H](OP(=O)([O-])[O-])[C@@H]3O)[C@@H](O)[C@H]2O)=C1
Status: preliminary, chemically balanced.
Comment: Inferred from experimental evidence in parent RHEA:61892.
Specific form of: a (2E,4Z)-dienoyl-CoA + NADPH + H(+) = a 4,5-saturated-(3E)-enoyl-CoA + NADP(+) (RHEA:61892)

Enzymes curated in Swiss-Prot (3 proteins, 3 organisms):
- Homo sapiens (Human): DECR1, 2,4-dienoyl-CoA reductase [(3E)-enoyl-CoA-producing], mitochondrial (Q16698; physiological direction left-to-right; curator inference; PMID:15531764, PMID:26474213)
- Mus musculus (Mouse): Decr1, 2,4-dienoyl-CoA reductase [(3E)-enoyl-CoA-producing], mitochondrial (Q9CQ62; physiological direction left-to-right; by similarity)
- Rattus norvegicus (Rat): Decr1, 2,4-dienoyl-CoA reductase [(3E)-enoyl-CoA-producing], mitochondrial (Q64591; physiological direction left-to-right; by similarity)

Literature: PMID:10760462, PMID:26474213
